# miR-455-5p
Type: microRNA
Organism: Homo sapiens
Identifier: URS00000AD002_9606

Targets:
1. miR-455-5p (microRNA) destabilizes TNFAIP8 by post transcriptional regulation. PMID 40170451